Reaction class: C1y-C8x:O2x-*:C1y+C2x-C8y+C8x; C1y-C8y:*-*:C1y+C8y+O2x-C8x+C8y+O1a; O2x-O1a:C1y-*:C1y-C8y
KEGG reaction class RC01446 (atom-type changes at the reaction centre, the different atoms and the matched atoms)

## Substrate-product pairs
  Phenanthrene-1,2-oxide / 1-Phenanthrol
  1-Naphthol / (1R,2S)-Naphthalene 1,2-oxide
  1-Naphthol / (1S,2R)-Naphthalene 1,2-oxide
  1-Hydroxypyrene / Pyrene-1,2-oxide
  1-Hydroxy-6-methoxypyrene / 1-Methoxypyrene-6,7-oxide
  1,6-Dihydroxypyrene / 1-Hydroxypyrene-6,7-oxide
  1,8-Dihydroxypyrene / 1-Hydroxypyrene-7,8-oxide

## Reactions
  Phenanthrene-1,2-oxide <=> 1-Phenanthrol (R05656)
  (1R,2S)-Naphthalene 1,2-oxide <=> 1-Naphthol (R07009)
  (1S,2R)-Naphthalene 1,2-oxide <=> 1-Naphthol (R07010)
  Pyrene-1,2-oxide <=> 1-Hydroxypyrene (R09170)
  1-Hydroxypyrene-6,7-oxide <=> 1,6-Dihydroxypyrene (R09172)
  1-Hydroxypyrene-7,8-oxide <=> 1,8-Dihydroxypyrene (R09175)
  1-Methoxypyrene-6,7-oxide <=> 1-Hydroxy-6-methoxypyrene (R09179)

## Pathways
  Polycyclic aromatic hydrocarbon degradation (rn00624)
  Microbial metabolism in diverse environments (rn01120)
